IGHM
Organism: Homo sapiens
Protein name: Immunoglobulin heavy constant mu

Ligands in cell-cell communication lists:
1. LGALS9 (Galectin-9): listed by ConnectomeDB2025; inferred from the human pair; PMID 30120235